Pathway figure: Scheme of interactions hypothesized to connect the receptor protein Draper to the execution of the engulfment process
Paper: Signaling by the Engulfment Receptor Draper: A Screen in Drosophila melanogaster Implicates Cytoskeletal Regulators, Jun N-Terminal Kinase, and Yorkie. John F. Fullard, et al. Genetics. 2015 Jan;199(1):117-134. PMC4286677, Figure 8
Automatic matches of the figure's words to Homo sapiens gene names (unchecked): SRC, CDC42, RHO

Caption: A scheme of interactions hypothesized to connect the receptor protein Draper to the execution of the engulfment process. Solid arrows represent connections established by previous studies (see Discussion). Shaded arrows highlight the predominant interactions indicated in this study of genetic modifiers. The arrow connecting Ced-6/Shark to actin is dotted because the results do not distinguish whether the Draper pathway affects actin only through the small GTPases or also independently of them. The most parsimonious explanation of JNK activity in response to Draper is shown, whereby JNK is activated indirectly via changes in the actin cytoskeleton. An additional, more direct connection between Draper and Ced-6 or Shark and JNK cannot be excluded. The contribution of Yki activity to engulfment, if any, remains uncertain at present.
